iodinin biosynthetic gene cluster from Xenorhabdus szentirmaii DSM 16338 (MIBiG BGC0001868)

Organism: Xenorhabdus szentirmaii DSM 16338 (NCBI taxon 1427518)
Biosynthetic class: other, phenazine
Locus: NIBV01000002.1, positions 193424-204464. Evidence linking the locus to the compound: Knock-out studies; Enzymatic assays; Heterologous expression; Gene expression correlated with compound production
Annotation: completeness complete, quality questionable.

Compounds
iodinin: C12H8N2O4, 244.0484 Da; SMILES C1=CC2=C(C(=C1)O)[N+](=C3C=CC=C(C3=[N+]2[O-])O)[O-]; bioactivity: antibacterial, cytotoxic; structure evidence: Mass spectrometry; database ids pubchem:135441735

Genes, in cluster order
xpzH (Xsze_02205, PHM31510.1; 535 aa, - strand): FMN-dependent N-oxidase. role: scaffold biosynthesis (shown by activity assay; other in vivo study); domains Pyr_redox_2
xpzG (Xsze_02206, PHM31511.1; 386 aa, - strand): FMN-dependent Baeyer-Villiger monooxygenase. role: scaffold biosynthesis (shown by activity assay; other in vivo study)
xpzV (Xsze_02207, PHM31512.1; 308 aa, - strand): RNA polymerase sigma factor. predicted role: regulatory
xpzU (Xsze_02208, PHM31513.1; 99 aa, + strand): Antibiotic biosynthesis monooxygenase
xpzF (Xsze_02209, PHM31514.1; 366 aa, - strand): Aromatic amino acid biosynthesis. role: scaffold biosynthesis (shown by other in vivo study)
xpzT (Xsze_02210, PHM31515.1; 83 aa, - strand): Phenazine antibiotic biosynthesis protein. role: scaffold biosynthesis (shown by other in vivo study)
xpzE (Xsze_02211, PHM31516.1; 209 aa, - strand): Pyridoxamine 5'-phosphate oxidase. role: scaffold biosynthesis (shown by other in vivo study)
xpzD (Xsze_02212, PHM31517.1; 283 aa, - strand): 2,3-Dihydro-3-hydroxyanthranilate isomerase. role: scaffold biosynthesis (shown by other in vivo study)
xpzC (Xsze_02213, PHM31518.1; 639 aa, - strand): Anthranilate synthase. role: scaffold biosynthesis (shown by other in vivo study)
xpzB (Xsze_02214, PHM31519.1; 209 aa, - strand): Isochorismatase. role: scaffold biosynthesis (shown by other in vivo study)
xpzA (Xsze_02215, PHM31520.1; 158 aa, - strand): Phenazine biosynthesis protein. role: scaffold biosynthesis (shown by other in vivo study); domains phzB

References: PMID 30886436